Pathway: N(7)-methylguanine-tRNA biosynthesis
Organism: Corynebacterium diphtheriae (strain ATCC 700971 / NCTC 13129 / Biotype gravis)

Class: tRNA modification

Member: tRNA (guanine-N(7)-)-methyltransferase, gene trmB (DIP2181), UniProt Q6NET4, EC 2.1.1.33
  guanosine(46) in tRNA + S-adenosyl-L-methionine = N(7)-methylguanosine(46) in tRNA + S-adenosyl-L-homocysteine [RHEA:42708]
  Evidence for the pathway: by sequence model
